EC 3.1.7.3: monoterpenyl-diphosphatase

Reaction catalysed:
- a monoterpenyl diphosphate + H2O = a monoterpenol + diphosphate
Other names: bornyl diphosphate hydrolase; bornyl pyrophosphate hydrolase; monoterpenyl-pyrophosphatase
Comments:
- A group of enzymes with varying specificity for the monoterpenol moiety.
- One has highest activity on sterically-hindered compounds such as (+)-bornyl diphosphate; another has highest activity on the diphosphates of primary alylic alcohols such as geraniol.
Class: Hydrolases (EC 3.-.-.-) > Acting on ester bonds (EC 3.1.-.-) > Diphosphoric monoester hydrolases (EC 3.1.7.-)
Rhea reactions: (2S,4R)-bornyl diphosphate + H2O = (1R,2S,4R)-borneol + diphosphate (RHEA:81371)
